MNXR153254: cobalt-precorrin-4 methyltransferase

Reaction: S-adenosyl-L-homocysteine (MNXM1102167) + Cobalt-precorrin 5 (MNXM736804) = S-adenosyl-L-methionine (MNXM1363767) + 7 H(+) (MNXM1) + cobalt-precorrin-4 (MNXM732834)
Mass and charge balanced.
EC numbers: 2.1.1.133 (precorrin-4 C(11)-methyltransferase)

The same reaction in each source database:
- ModelSEED rxn04048 (cobalt-precorrin-4 methyltransferase; R05810; cobalt precorrin-4 (C11)-methyltransferase; precorrin-4 C11-methyltransferase): S-Adenosyl-L-methionine + Cobalt-precorrin 4 = S-Adenosyl-homocysteine + Cobalt-precorrin 5
- ModelSEED rxn30072 (precorrin-4 C11-methyltransferase; CPC4MT; cobalt precorrin-4 (C11)-methyltransferase; cobalt-precorrin-4 methyltransferase): S-Adenosyl-L-methionine + Cobalt-precorrin 4 = S-Adenosyl-homocysteine + Cobalt-precorrin 5
